MNXR191501: reaction in the MetaNetX namespace

Reaction: 1-[(2S)-2-amino-4-methylpentanamido]ethenyl(methoxy)phosphinate + a glycyl-[tRNAGly] = dehydrophos + a tRNAGly
Not balanced or not checked.
EC numbers: 2.3.2

The same reaction in each source database:
- MetaCyc RXN-12012: 1-[(2S)-2-amino-4-methylpentanamido]ethenyl(methoxy)phosphinate + a glycyl-[tRNAGly] => dehydrophos + a tRNAGly + 2 H+
